Causal activity model. Organism: Saccharomyces cerevisiae S288C.

1. activity of CPX-1624 [PMID 34089296]
   is causally upstream of or within mitophagy [PMID 34089296]

2. activity of CPX-1624 [PMID 30573630]
   part of: membrane fission [PMID 30573630]

Gene products: CPX-1624

Model: enabled by CPX-1624 Scer